Pathway: Viral life cycle - HIV-1 - Homo sapiens (human)
KEGG pathway hsa03250
Organism: Homo sapiens (human) (Eukaryotes > Animals > Mammals > Primates)
Class: Genetic Information Processing > Information processing in viruses

[Interactions and regulation]
  HGS binds TSG101.
  PPIAL4H group (PPIAL4H, PPIAP40, PPIAP59, PPIA, PPIAL4G, PPIAL4D, PPIAL4A, PPIAL4C, PPIAL4F, PPIAL4E) binds TNPO3.
  TNPO3 binds CPSF6/CPSF7.
  CPSF6/CPSF7 binds TNPO3.
  TNPO3 binds PPIAL4H group.
  RAN binds XPO1.
  AFF4 binds CDK9, CCNT1/CCNT2, ELL2/ELL3/ELL and MLLT1/MLLT3.
  CDK9 phosphorylates NELFB group (NELFB, NELFCD, NELFA, NELFE) and SUPT4H1/SUPT5H.

[Genes]
  PDCD6IP (10015): programmed cell death 6 interacting protein [K12200]
  APOBEC3A_B (100913187): APOBEC3A and APOBEC3B deletion hybrid [K18750; EC 3.5.4.-]
  CDK9 (1025): cyclin dependent kinase 9 [K02211; EC 2.7.11.22, 2.7.11.23]
  PPIAL4H (105371242): peptidylprolyl isomerase A like 4H [K03767; EC 5.2.1.8]
  PPIAP40 (107984349): peptidylprolyl isomerase A pseudogene 40 [K03767; EC 5.2.1.8]
  SERINC3 (10955): serine incorporator 3 [K25661]
  CPSF6 (11052): cleavage and polyadenylation specific factor 6 [K14398]
  PSIP1 (11168): PC4 and SRSF1 interacting protein 1 [K25057]
  CCR5 (1234): C-C motif chemokine receptor 5 [K04180]
  CHMP4B (128866): charged multivesicular body protein 4B [K12194]
  CREBBP (1387): CREB binding lysine acetyltransferase [K04498; EC 2.3.1.48]
  APOBEC3D (140564): apolipoprotein B mRNA editing enzyme catalytic subunit 3D [K18750; EC 3.5.4.-]
  APOBEC3H (164668): apolipoprotein B mRNA editing enzyme catalytic subunit 3H [K18750; EC 3.5.4.-]
  APOBEC3A (200315): apolipoprotein B mRNA editing enzyme catalytic subunit 3A [K18750; EC 3.5.4.-]
  APOBEC3F (200316): apolipoprotein B mRNA editing enzyme catalytic subunit 3F [K18750; EC 3.5.4.-]
  EP300 (2033): EP300 lysine acetyltransferase [K04498; EC 2.3.1.48]
  ELL2 (22936): elongation factor for RNA polymerase II 2 [K15183]
  BICD2 (23299): BICD cargo adaptor 2 [K18739]
  TNPO3 (23534): transportin 3 [K15436]
  SERINC5 (256987): serine incorporator 5 [K25655]
  NELFB (25920): negative elongation factor complex member B [K15180]
  SAMHD1 (25939): SAM and HD domain containing deoxynucleoside triphosphate triphosphohydrolase 1 [K22544; EC 3.1.5.-]
  KAT2A (2648): lysine acetyltransferase 2A [K06062; EC 2.3.1.48]
  AFF4 (27125): ALF transcription elongation factor 4 [K15185]
  VPS4A (27183): vacuolar protein sorting 4 homolog A [K12196]
  APOBEC3C (27350): apolipoprotein B mRNA editing enzyme catalytic subunit 3C [K18750; EC 3.5.4.-]
  CHMP4A (29082): charged multivesicular body protein 4A [K12194]
  MDFIC (29969): MyoD family inhibitor domain containing [K27688]
  PPIAP59 (390956): peptidylprolyl isomerase A pseudogene 59 [K03767; EC 5.2.1.8]
  MAP1A (4130): microtubule associated protein 1A [K10429]
  MAP1B (4131): microtubule associated protein 1B [K10429]
  MLLT1 (4298): MLLT1 super elongation complex subunit [K15187]
  MLLT3 (4300): MLLT3 super elongation complex subunit [K15187]
  MX1 (4599): MX dynamin like GTPase 1 [K14754]
  MX2 (4600): MX dynamin like GTPase 2 [K14754]
  FURIN (5045): furin, paired basic amino acid cleaving enzyme [K01349; EC 3.4.21.75]
  NELFCD (51497): negative elongation factor complex member C/D [K15181]
  PIN1 (5300): peptidylprolyl cis/trans isomerase, NIMA-interacting 1 [K09578; EC 5.2.1.8]
  PPIA (5478): peptidylprolyl isomerase A [K03767; EC 5.2.1.8]
  MAP1S (55201): microtubule associated protein 1S [K10429]
  RAN (5901): RAN, member RAS oncogene family [K07936]
  RANBP2 (5903): RAN binding protein 2 [K12172; EC 2.3.2.-]
  APOBEC3G (60489): apolipoprotein B mRNA editing enzyme catalytic subunit 3G [K18750; EC 3.5.4.-]
  BICD1 (636): BICD cargo adaptor 1 [K18739]
  PPIAL4G (644591): peptidylprolyl isomerase A like 4G [K03767; EC 5.2.1.8]
  PPIAL4D (645142): peptidylprolyl isomerase A like 4D [K03767; EC 5.2.1.8]
  PPIAL4A (653505): peptidylprolyl isomerase A like 4A [K03767; EC 5.2.1.8]
  PPIAL4C (653598): peptidylprolyl isomerase A like 4C [K03767; EC 5.2.1.8]
  SMARCB1 (6598): SWI/SNF related BAF chromatin remodeling complex subunit B1 [K11648]
  SUPT4H1 (6827): SPT4 homolog, DSIF elongation factor subunit [K15171]
  SUPT5H (6829): SPT5 homolog, DSIF elongation factor subunit [K15172]
  BST2 (684): bone marrow stromal cell antigen 2 [K06731]
  TSG101 (7251): tumor susceptibility 101 [K12183]
  PPIAL4F (728945): peptidylprolyl isomerase A like 4F [K03767; EC 5.2.1.8]
  PPIAL4E (730262): peptidylprolyl isomerase A like 4E [K03767; EC 5.2.1.8]
  NELFA (7469): negative elongation factor complex member A [K15179]
  XPO1 (7514): exportin 1 [K14290]
  CXCR4 (7852): C-X-C motif chemokine receptor 4 [K04189]
  NELFE (7936): negative elongation factor complex member E [K15182]
  CHMP6 (79643): charged multivesicular body protein 6 [K12195]
  CPSF7 (79869): cleavage and polyadenylation specific factor 7 [K14398]
  ELL3 (80237): elongation factor for RNA polymerase II 3 [K15183]
  ELL (8178): elongation factor for RNA polymerase II [K15183]
  TRIM5 (85363): tripartite motif containing 5 [K10648; EC 2.3.2.27]
  KAT2B (8850): lysine acetyltransferase 2B [K06062; EC 2.3.1.48]
  CCNT1 (904): cyclin T1 [K15188]
  CCNT2 (905): cyclin T2 [K15188]
  HGS (9146): hepatocyte growth factor-regulated tyrosine kinase substrate [K12182]
  CD4 (920): CD4 molecule [K06454]
  VPS4B (9525): vacuolar protein sorting 4 homolog B [K12196]
  APOBEC3B (9582): apolipoprotein B mRNA editing enzyme catalytic subunit 3B [K18750; EC 3.5.4.-]
  FEZ1 (9638): fasciculation and elongation protein zeta 1 [K25663]
  NUP153 (9972): nucleoporin 153 [K14296]
